A KEGG ortholog group

Pathways:
Peroxisome (map04146)
Peroxisome - yeast (map04149)

Diseases:
Neonatal adrenoleukodystrophy (H00177)
Peroxisome biogenesis disorder (H00205)
Zellweger syndrome (H01342)

Name of this ortholog: peroxin-16
KEGG ortholog K13335
Symbol: PEX16

Genes in model organisms:
Homo sapiens (human): PEX16
Mus musculus (house mouse): Pex16
Drosophila melanogaster (fruit fly): Pex16
Arabidopsis thaliana (thale cress): SSE1
Rattus norvegicus (rat): Pex16
Danio rerio (zebrafish): pex16
Schizosaccharomyces pombe (fission yeast): pex16
Oryza sativa japonica (Japanese rice): 4328136

Cross-references:
TC: 3.A.20.1 9.A.17.1

References:
Honsho M et al. The membrane biogenesis peroxin Pex16p. Topogenesis and functional roles in peroxisomal membrane assembly. J Biol Chem 277:44513-24 (2002) doi:10.1074/jbc.M206139200
Kim PK et al. The origin and maintenance of mammalian peroxisomes involves a de novo PEX16-dependent pathway from the ER. J Cell Biol 173:521-32 (2006) doi:10.1083/jcb.200601036
